Type: protein
Organism: Homo sapiens

Curated causal relations that act on it:
ATXN2 (Ataxin-2) acts, with unknown effect, on [this protein] by binding.
  Evidence (PMID 17392519; Homo sapiens): Ataxin-2 interacts with the dead/h-box rna helicase [this protein] / [this protein] is an essential component for the assembly of p-bodies/

ATXN2L (Ataxin-2-like protein) acts, with unknown effect, on [this protein] by binding.
  Evidence (PMID 23209657; Homo sapiens): Ataxin-2-like associates with known interaction partners of ataxin-2, the rna helicase [this protein]

Regulated entity: DDX6
Identifier: P26196
Protein name: Probable ATP-dependent RNA helicase DDX6